# CNIH4-GABBR1 complex

Organism: Homo sapiens
Source: CORUM
Cell line: HEK293 cells
Purification: bioluminescence resonance energy transfer
Reference: PMID 24405750

CNIH4 interacts with newly synthesized G protein-coupled receptors (GPCR) and controls their export from the endoplasmic reticulum (PMID: 24405750).

Subunits (2):
- GABBR1 (gamma-aminobutyric acid type B receptor subunit 1): Gamma-aminobutyric acid type B receptor subunit 1
- CNIH4 (cornichon family member 4): Protein cornichon homolog 4

Synonyms: CNIH4-GABAbR1 complex
Functions: intracellular protein transport; G protein-coupled receptor signaling pathway; gamma-aminobutyric acid signaling pathway
